NDP-L-digitoxose (cpd27651) in ModelSEED biochemistry

formula C11H18O12P2R2, charge -2; SMILES *[C@@H]1[C@H](O)[C@@H](COP(=O)([O-])OP(=O)([O-])O[C@@H]2C[C@@H](O)[C@@H](O)[C@H](C)O2)O[C@H]1*

MetaCyc NDP-L-digitoxose

Consumed in:
- NADP + NDP-L-digitoxose <=> NADPH + H+ + NDP-26-dideoxy-L-erythro-4-hexulose (rxn22299, EC 1.1.1.-)
- Jadomycin A + NDP-L-digitoxose <=> Jadomycin B + Nucleoside-Diphosphates (rxn22300)